MDO-D-Glucoses (cpd27442) in ModelSEED biochemistry

formula C18H31O16R, charge 0; SMILES *O[C@@H]1O[C@H](CO[C@@H]2O[C@H](CO)[C@@H](O)[C@H](O)[C@H]2O[C@@H]2O[C@H](CO)[C@@H](O)[C@H](O)[C@H]2O)[C@@H](O)[C@H](O)[C@H]1O

Synonyms: an MDO-beta-D-glucan; an OPG-beta-D-glucan; an osmoregulated periplasmic glucan

MetaCyc MDO-D-Glucoses

Formed in:
- MDO-D-Glucoses + CPD-16400 <=> MDO-D-Glucoses + CPD-16400 (rxn60787)
Consumed in:
- L-1-PHOSPHATIDYL-GLYCEROL + MDO-D-Glucoses <=> 1,2-Diacyl-sn-glycerol + MDO-6-Glycerophospho-D-Glucoses (rxn20524, EC 2.7.8.20)
- L-1-PHOSPHATIDYL-GLYCEROL + MDO-D-Glucoses <=> H+ + 1,2-Diacyl-sn-glycerol + CPD-16400 (rxn48318, EC 2.7.8.20)